flavodoxin (oxidized) (cpd15464) in ModelSEED biochemistry

formula X, charge 0, mass 1.0

BiGG fldox

Formed in:
- ATP + flavodoxin (reduced) <=> H2O + dATP + flavodoxin (oxidized) (rxn09235)
- GTP + flavodoxin (reduced) <=> H2O + dGTP + flavodoxin (oxidized) (rxn09236)
- CTP + flavodoxin (reduced) <=> H2O + dCTP + flavodoxin (oxidized) (rxn09237)
- UTP + flavodoxin (reduced) <=> H2O + dUTP + flavodoxin (oxidized) (rxn09238)
Consumed in:
- NADPH + H+ + flavodoxin (oxidized) <=> NADP + flavodoxin (reduced) (rxn08519, EC 1.18.1.2)
- CoA + Pyruvate + H+ + flavodoxin (oxidized) <=> CO2 + Acetyl-CoA + flavodoxin (reduced) (rxn30514)